Organism: Homo sapiens
Source: PhosphoSitePlus regulatory sites

Modified sites with a known effect (3):
- T273 phosphorylation: FDRTKKGtSSKKVIY | process: cytoskeletal reorganization | note: important for development of hepatic polarity | PMID 18096610
- Y280 phosphorylation: TSSKKVIySQPSARS | function: molecular association, regulation | process: cell motility, induced | protein binding: CSK (induced) | PMID 24300854; 35293964
- S284 phosphorylation: KVIYSQPsARSEGEF | function: intracellular localization | PMID 11027562

Protein: F11R (F11 receptor)
Protein type: Cell adhesion; Membrane protein, integral
UniProt: Q9Y624
